Organism: Homo sapiens
Source: DisGeNet, disease

Members (3):
1. CXCL10, CXCL11, CXCL9

Category: Interstitial Cystitis